Candidate Homo sapiens genes, from OCR of the figure and alias matching: AIP, BAD, BCL2, CERS6, CERS1, MCU, HLA-DRB1, BCL10, BAX

Caption: Overview of endoplasmic reticulum (ER) and mitochondria interactions. ER stress phenomenon promotes the activation of the de novo ceramide pathway, producing an increase in the exportation of dyhidrosphingosine and enzymes such as CerS1 and CerS6 through mitochondria-associated ER membranes (MAMs) or multivesicular endosomes (MEVs) to mitochondria (1), this originates the cleavage of Sig1R/Bip complex, Sig1R binds to IP3R3/VDCA-1 allowing the flow of Ca2+ through the ER to the inter-membranal space of the mitochondria by MCU (2), it can cross the inner mitochondrial membrane, producing a supersaturation in the mitochondrial matrix. This condition facilitates the activation of apoptosis by means of CHOP-dependent EROSα (3). In inter-membrane space, C16 ceramide leads to synthesis and assembly of pores that synergistically with Bax are translocated to OMM (4), this modifies the permeability of the membrane and allows the output of cytochrome C and proteins as SMAC/DIABLO and Omi/Htra (5). Later, cytochrome-C is associated with Apaf-1, promoting the change from procaspase-9 to caspase-9, leading to apoptosome formation. The complex Bad/Bim inhibits the antiapoptotic action of Bcl-2 and Bcl-xL, which in turn are associated with preventing the oligomerization of Bax with the pores, as well as inhibition of cytochrome C release (6). Image adapted from references: [,,,,,].
Paper: Ceramide Metabolism Balance, a Multifaceted Factor in Critical Steps of Breast Cancer Development. Victor García-González, et al. Int J Mol Sci. 2018 Sep;19(9):2527. PMC6163247, Figure 2
Pathway figure: Endoplasmic reticulum (ER) and mitochondria interactions
